Reaction: CO2 + a phosphatidylethanolamine = H(+) + a phosphatidylserine
Mass and charge balanced.
Compounds:
- CO2 (MNXM13; chebi:16526), CO2, charge 0, SMILES O=C=O
- a phosphatidylethanolamine (MNXM734020; metacycM:L-1-PHOSPHATIDYL-ETHANOLAMINE), C7H12NO8P*2, charge 0, SMILES [*]C(=O)OC[C@H](COP(=O)([O-])OCC[NH3+])OC([*])=O
- H(+) (MNXM1; mnx:PROTON), H, charge 1, SMILES [H+]
- a phosphatidylserine (MNXM732658; metacycM:L-1-PHOSPHATIDYL-SERINE), C8H11NO10P*2, charge -1, SMILES [*]C(=O)OC[C@H](COP(=O)([O-])OC[C@H]([NH3+])C(=O)[O-])OC([*])=O

The same reaction in each source database:
- MetaCyc: a phosphatidylserine + H+ => a phosphatidylethanolamine + CO2

Names: phosphatidylserine decarboxylase
EC numbers: 4.1.1.65 (phosphatidylserine decarboxylase)
Source identifiers: MetaCyc PHOSPHASERDECARB-RXN
MetaNetX MNXR116127
